11-Demethylbrucine
KEGG compound C22931

Properties
  Formula: C22H24N2O4
  Exact mass: 380.1736
  Mol weight: 380.44

Reactions
  beta-Colubrine + [Reduced NADPH---hemoprotein reductase] + Oxygen <=> 11-Demethylbrucine + [Oxidized NADPH---hemoprotein reductase] + H2O (R13340, EC 1.14.14.190)
  11-Demethylbrucine <=> Brucine (R13341)

Pathways
  Indole alkaloid biosynthesis (map00901)
  Metabolic pathways (map01100)
  Biosynthesis of secondary metabolites (map01110)

Cross-references
  PubChem: 497620282
